superpathway of adenosine nucleotides de novo biosynthesis I

Source: MetaCyc pathway diagram

Processes:
1. IMP + GTP + asp => phosphate + 2 H+ + adenylo-succinate + GDP
   catalysed by: PurA (needs or is activated by Mg2+) (inhibited by ppGp, Zn2+, ppGpp); AT3G57610; Ade12 (needs or is activated by Mg2+) (inhibited by Mn2+, hydroxylamine, ATP, ADP, AMP, GDP, GMP, Zn2+, chloride)
2. adenylo-succinate <=> AMP + fumarate
   catalysed by: PurB; adenylosuccinate lyase; Ade13
3. ADP + a reduced thioredoxin => dADP + an oxidized thioredoxin + H2O
   catalysed by: ribonucleoside-diphosphate reductase (AT3G23580, AT2G21790); RDPR-I (NrdA, NrdB); ribonucleoside-diphosphate reductase (ribonucleoside-diphosphate reductase, small subunit R4, ribonucleoside-diphosphate reductase, large subunit R1, ribonucleoside-diphosphate reductase, small subunit R2)
4. ATP + dADP => dATP + ADP
   catalysed by: nucleoside diphosphate kinase; nucleoside diphosphate kinase (NDK B, NDK A); AT4G09320; Ndk
5. ATP + AMP <=> 2 ADP
   catalysed by: YDR226W; AK 5; Adk (needs or is activated by Mg2+) (inhibited by Ap5A, Bz2ATP); AT5G60340

Identifier: PWY-7229
